Regulon: CtsR regulon
Organism: Streptococcus gallolyticus UCN34
Source: RegPrecise 3
Regulator type: Transcription factor
Regulation mode: repressor
Size: 7 genes in 5 operons
Method: comparative genomics reconstruction; positions are relative to the first gene's start codon
Biological process: Heat shock response
Effector: Heat shock
Regulator family: CtsR
Regulator locus tag: GALLO_2164
Regulog: CtsR - Streptococcaceae

Regulated operons:
Operon clpE
  Site: TGAAGTTTGACTATCTTTGACCTT at -65 (score 5.7)
  clpE (GALLO_0612): ATP-dependent Clp protease, ATP-binding subunit ClpE
Operon ctsR-clpC
  Site: ATAGTCAGTTATAGTCAAAGATAG at -66 (score -0.3)
  ctsR (GALLO_2164): Stress and heat shock response transcriptional regulator CtsR, CtsR family
  clpC (GALLO_2163): ATP-dependent Clp protease ATP-binding subunit ClpC
Operon groS-groL
  Site: TTTTTCTTGACTATTTCTGACCAA at -134 (score 6.8)
  groS (GALLO_0124): Heat shock protein 60 family co-chaperone GroES
  groL (GALLO_0125): Heat shock protein 60 family chaperone GroEL
Operon clpL
  Site: AAATATTTGACTTTTACTGACCAA at -190 (score 6.6)
  clpL (GALLO_1249): ATP-dependent Clp protease, ATP-binding subunit
Operon clpP
  Site: TTTTATTTGACCTTTTTTGACCAA at -127 (score 7)
  clpP (GALLO_1763): ATP-dependent Clp protease proteolytic subunit (EC 3.4.21.92)
